Organism: Bacillus cereus (strain 03BB102)

Sub-pathway: CoA from (R)-pantothenate
Step 1 of 5: Type III pantothenate kinase, gene coaX (BCA_0078), UniProt C1ESZ6, EC 2.7.1.33
  (R)-pantothenate + ATP = (R)-4'-phosphopantothenate + ADP + H(+) [RHEA:16373]
  Cofactors: NH4(+), K(+)
  Location: Cytoplasm
  Evidence for the pathway: by sequence model
Step 4 of 5: Phosphopantetheine adenylyltransferase, gene coaD (BCA_4032), UniProt C1EPU3, EC 2.7.7.3
  (R)-4'-phosphopantetheine + ATP + H(+) = 3'-dephospho-CoA + diphosphate [RHEA:19801]
  Cofactors: Mg(2+)
  Location: Cytoplasm
  Evidence for the pathway: by sequence model

Pathway: coenzyme A biosynthesis (cofactor biosynthesis) in Bacillus cereus (strain 03BB102).
